MNXR167106: reaction in the MetaNetX namespace

Reaction: octadecanoyl-CoA + 1-hexadecanoyl-sn-glycero-3-phospho-(1'-sn-glycerol) = CoA + 1-hexadecanoyl-2-octadecanoyl-sn-glycero-3-phospho-(1'-sn-glycerol)
Mass and charge balanced.
Compounds:
- octadecanoyl-CoA (MNXM1104352; chebi:57394), C39H66N7O17P3S, charge -4, SMILES CCCCCCCCCCCCCCCCCC(=O)SCCNC(=O)CCNC(=O)[C@H](O)C(C)(C)COP(=O)([O-])OP(=O)([O-])OC[C@H]1O[C@@H](N2C=NC3=C2N=CN=C3N)[C@H](O)[C@@H]1OP(=O)([O-])[O-]
- 1-hexadecanoyl-sn-glycero-3-phospho-(1'-sn-glycerol) (MNXM6605; chebi:75158), C22H44O9P, charge -1, SMILES CCCCCCCCCCCCCCCC(=O)OC[C@@H](O)COP(=O)([O-])OC[C@@H](O)CO
- CoA (MNXM727276; chebi:57287), C21H32N7O16P3S, charge -4, SMILES CC(C)(COP(=O)([O-])OP(=O)([O-])OC[C@H]1O[C@@H](N2C=NC3=C2N=CN=C3N)[C@H](O)[C@@H]1OP(=O)([O-])[O-])[C@@H](O)C(=O)NCCC(=O)NCCS
- 1-hexadecanoyl-2-octadecanoyl-sn-glycero-3-phospho-(1'-sn-glycerol) (MNXM73660; chebi:72839), C40H78O10P, charge -1, SMILES CCCCCCCCCCCCCCCCCC(=O)O[C@H](COC(=O)CCCCCCCCCCCCCCC)COP(=O)([O-])OC[C@@H](O)CO

The same reaction in each source database:
- Rhea 35887: 1-hexadecanoyl-sn-glycero-3-phospho-(1'-sn-glycerol) + octadecanoyl-CoA = 1-hexadecanoyl-2-octadecanoyl-sn-glycero-3-phospho-(1'-sn-glycerol) + CoA
